(4-(5-(4-fluorophenyl)-2-methylsulfanyl-3H-imidazol-4-yl)pyridin-2-yl)-(1-phenylethyl)amine
organism not stated, Comparative Toxicogenomics Database, MeSH C522498

(4-(5-(4-fluorophenyl)-2-methylsulfanyl-3H-imidazol-4-yl)pyridin-2-yl)-(1-phenylethyl)amine results in decreased activity of protein:
- MAPK14 (PMID 21449619)
